Target: H2BC3
Organism: Homo sapiens
Identifier: P33778
Protein name: Histone H2B type 1-B

Regulation collected from pathway and interaction resources:
- STK4 (Serine/threonine-protein kinase 4) acts on H2BC3 [PhosphoNetworks, PhosphoSite, SIGNOR, dbPTM, iPTMnet, phosphoELM; PMID 12757711, 16462032, 16885155, 19747733, 21646345, 26759222, 28740074, 21212262]
- AKT1 (RAC-alpha serine/threonine-protein kinase) acts on H2BC3 [BioGRID, PhosphoSite, iPTMnet; PMID 15905570, 20647423, 27151441]
- MST1 (Hepatocyte growth factor-like protein) acts on H2BC3 [Kinexus, PhosphoSite, SIGNOR, iPTMnet, phosphoELM; PMID 12757711, 21212262]
- RPS6KA3 (Ribosomal protein S6 kinase alpha-3) acts on H2BC3 [PhosphoSite, SIGNOR, iPTMnet; PMID 10617636, 21646345]
- KAT8+MSL1+MSL2+MSL3 complex inhibits H2BC3 [SIGNOR; PMID 21726816]
- RNF20+RNF40+UBE2E1 complex activates H2BC3 [SPIKE; PMID 18614047]
- SLBP (Histone RNA hairpin-binding protein) activates H2BC3 [SIGNOR; PMID 19155325]
- Signalling regulators without a cited paper, each acts on H2BC3: AURKB, MAP3K8, PRKCA, RPS6KB1 [PhosphoSite]
- FOXP3 (Forkhead box protein P3) regulates transcription of H2BC3 [HTRIdb; PMID 20554955]
- Phosphorylation at Ser15 by STK4 [PhosphoNetworks, PhosphoSite, SIGNOR, dbPTM, phosphoELM; PMID 21212262, 12757711]; MST1 [KEA, PhosphoSite, SIGNOR, phosphoELM; PMID 12757711, 21212262]
- Phosphorylation at Ser33 by RPS6KA3 [PhosphoSite, SIGNOR; PMID 21646345]; MAP3K8 [PhosphoSite]; PRKCA [PhosphoSite]
- Monoubiquitination at Lys35 by MSL3 [SIGNOR; PMID 21726816]; MSL1 [SIGNOR; PMID 21726816]; MSL2 [SIGNOR; PMID 21726816]; KAT8 [SIGNOR; PMID 21726816]
- Phosphorylation at Ser37 by AKT1 [PhosphoSite]; RPS6KB1 [PhosphoSite]
- Phosphorylation at Ser79 by AURKB [PhosphoSite]
- Phosphorylation at Tyr84 by AURKB [PhosphoSite]
- Binding partners, no direction known: BMI1 [HINT, InnateDB; PMID 33589814, 34316702, 24457600]; RNF8 [BioGRID, HINT; PMID 28552346, 33710666]

Intercellular roles and location: intracellular